Schematic diagram summarizing the protective effects of TFDM against H2O2-induced astrocyte apoptosis through a mitochondria-dependent pathway
Total flavones of Dracocephalum moldavica L. protect astrocytes against H2O2-induced apoptosis through a mitochondria-dependent pathway. Rui-Fang Zheng, et al. BMC Complement Med Ther. 2020;20:78. PMC7076740, F6

Schematic diagram summarizing the protective effects of TFDM against H2O2-induced astrocyte apoptosis through a mitochondria-dependent pathway. Proposed protective mechanisms of TFDM against H2O2 injury via CaMKII-dependent mitochondria-mediated apoptosis and PI3K/AKT/mTOR signaling pathways in astrocytes. H2O2 induces an increase in [Ca2+], and H2O2 exposure induces an increase in ROS levels, which might contribute to an elevation of the resting [Ca2+], possibly leading to neurotoxicity in the hippocampus. TFDM relieves CaMKII-dependent mitochondria-mediated apoptosis, including the expression of Bax, Bcl-2, and caspase-3/9 and the activation of p38MAPK and ERK1/2, following cellular H2O2 injury
